Organism: Nitratidesulfovibrio vulgaris (strain DP4) (Desulfovibrio vulgaris)

Sub-pathway: L-homocysteine from S-adenosyl-L-homocysteine
Step 1 of 1: Adenosylhomocysteinase, gene ahcY (Dvul_2347), UniProt A1VFZ7, EC 3.13.2.1
  S-adenosyl-L-homocysteine + H2O = L-homocysteine + adenosine [RHEA:21708]
  Cofactors: NAD(+)
  Location: Cytoplasm
  Function: May play a key role in the regulation of the intracellular concentration of adenosylhomocysteine.
  Evidence for the pathway: by sequence model

Pathway: L-homocysteine biosynthesis (amino-acid biosynthesis) in Nitratidesulfovibrio vulgaris (strain DP4) (Desulfovibrio vulgaris).
